# SAN1 regulon (part 1 of 2)

Organism: Saccharomyces cerevisiae S288c
Source: YEASTRACT+
Targets: 2539 genes: 0 with DNA binding evidence, 2539 with expression evidence, 0 with both
Sign: positive means that the factor raises the gene's expression

RNA-seq analysis - TF Over-expression vs WT (indirect evidence; Cromie 2017, PMID 28673928). Strain F45. Condition: Yeast cultures were grown in synthetic (SM) or rich (YP) medium to OD 600 of 1.0. Genes positively regulated (1283):
SEO1, YBR096W, ALG1, LYS2, TKL2, GRS1, PTC4, AGP2, IRA1, ADH5, RTC2, ICS2, IFA38, TOS1, EXO5, PEX32, SWD3, ECM31, FZO1, GDT1, PGI1, YBR197C, KTR4, KTR3, FTH1,
DUR12, PYC2, YBR220C, PDB1, PCS60, ROT2, ARC40, VHC1, THI2, ALG7, HIS7, ARO4, SPO23, DUT1, SHM1, CHK1, RIF1, PPS1, SSH1, APE3, YBR287W, APM3, CTP1, VBA2, SUL1,
PCA1, GEX1, MRC1, EMC1, YCL042W, GLK1, ATG22, HIS4, FRM2, KCC4, LEU2, NFS1, ILV6, STP22, LDB16, SAT4, ADP1, CWH43, PET18, MAK31, HSP30, YCR023C, PMP1, FEN2, RPS14A,
ELO2, PHO87, PER1, RRT12, ARE1, THR4, YIH1, HCM1, SED4, ATG15, CPR4, ERS1, PTC6, SRB8, TUP1, RDS1, AIM6, PHO13, BRE4, SSB1, WHI4, FMP45, CDC13, GDH2, YDL211C,
UGA4, HEM3, ACK1, YDL199C, GGC1, SNF3, UFD2, RBS1, PPH22, VMA1, RPL41A, PCL9, DLD1, GLT1, SFA1, CDC9, CMR1, COP1, CDC48, SNA4, UBP1, CYK3, QRI1, POL3, PMT1,
PMT5, UBX3, AHK1, IDP1, USO1, PSA1, MCH1, SIR2, NAT1, SLM3, ERP3, TSC13, MCD1, RMD1, SNQ2, GCV1, PST2, MRH1, EHD3, ENA5, ENA2, ENA1, BAP3, HEM12, LCB2,
PDC2, TVP23, VTC5, ILT1, RLI1, TMS1, TMN2, TRS85, FOB1, VBA4, SWF1, ARO1, YCF1, PEX7, SAN1, MKC7, KGD2, NUM1, HOM2, RSM24, SDH4, SLY1, COQ4, MSC2, TCP1,
ADR1, GTB1, ADK1, PCF11, COX20, HEM1, LYS4, FMN1, MRPL7, SEC26, AMD2, VHS1, YDR249C, YDR262W, DIN7, AKR1, HEL2, PHM6, DPP1, SSD1, ATP5, RSC3, PFU1, PMT7, GIC2,
SUM1, HIM1, ASP1, MRPL35, YSP2, GPI8, YDR341C, PAL1, YPS7, ATP22, YPQ2, TRP4, BCS1, ARH1, ARO10, EFT2, CIN10, UBA2, HPT1, URH1, DIT1, RPB7, PDR15, ADE8, SIZ1,
STE14, DFM1, ERD1, YDR415C, GPI17, THI74, DOT1, YHP1, PPN1, GUK1, NHX1, TOM1, PFA5, UGO1, RIB3, ITR1, PLM2, GRH1, SPS1, SNA2, HLR1, CAB1, STL1, PAD1, YDR541C,
YRF1-1, SIT1, AVT2, CAN1, NPR2, POL5, MAK10, AFG1, GTA1, UTR2, UTR4, ANP1, UTR5, MCM3, SPF1, BUD16, VMA3, YEL025C, RIP1, GEA2, URA3, NPP2, VAC8, GLC3, YEA4,
MNN1, FMP52, YND1, AFG3, SPC25, ISC1, CHO1, HIS1, FCY21, CEM1, ARG56, RNR1, ALD5, SER3, ILV1, AIM10, DOT6, TRP2, GLE2, KAP123, SWI4, TMN3, SHO1, AVT6, DSE1,
RSP5, PMD1, COG3, GRX4, PDA1, SEC53, OTU1, FET5, YFL040W, ACT1, TUB2, AGX1, CAK1, STE2, BST1, CDC4, SAD1, IOC3, YFR018C, CSS2, ROG3, LSB3, HIS2, CDC14, RPL2A,
PHO4, IRC5, SAP155, KEG1, MRX20, BNA6, RET2, YPS5, YGL258W-A, FZF1, HFM1, GUS1, KAP114, CSE1, MTO1, YGL235W, ADE57, SAP4, VRG4, SDT1, CLG1, SKI8, SPT16, ARO8, EMP24,
DSD1, GCN1, YGL193C, IME4, COX4, TPN1, STR3, TOS3, XRN1, SUA5, PMR1, CDC43, ARO2, RPL9A, MRF1, GPI10, YGL140C, FLC3, SEC27, RPL1B, RPS2, YGL114W, SRM1, PAN2, NUP145,
GUP1, HNM1, MNP1, PYC1, GEP7, HEM2, OCH1, SCW11, CWH41, TRP5, STT3, KAP122, ERG4, LEU1, PMA1, PEX31, MSB2, MTL1, GSC2, RPL26B, ORM1, NQM1, ADE6, VHT1, NNF2,
UTP22, VAS1, TPC1, PCP1, VOA1, CLB6, MEP1, ASN2, FHN1, PHB1, CAF130, THI4, CHO2, PBP1, TIM13, UBR1, TYS1, CRH1, PMT6, ELP2, YGR201C, ADE3, SER2, RPS0A, GPI1,
CCH1, TOS2, DIE2, NAS6, PHO81, SPG1, PFK1, COQ6, MTM1, TNA1, APL6, SAY1, CAB4, ZUO1, MAL13, MAL11, YRF1-3, ARN1, MUP3, ECM29, OCA5, SPO11, YHL017W, LAG1, TDA3,
SPO13, ARG4, DED81, YHR020W, MAS2, YHI9, YHR033W, INM1, SMF2, GIC1, SSZ1, DYS1, ERG7, OSH3, QNS1, YHR078W, STE12, NAM8, MSR1, HXT5, GEP4, GGA2, CTM1, YHR112C, APE4,
COX23, SET1, MSH1, CIA2, EPT1, YHR131C, ECM14, NSG1, ARO9, DSE2, DCD1, SKG6, MTC6, SPO16, RTT107, SOL3, SPC97, CTR2, SVP26, GND1, LNP1, MDM31, MNL1, BAT1, IMD2,
VTH1, CSS1, SUC2, SLN1, ATG32, AXL2, TMA108, FLX1, FKH1, MET18, KGD1, QDR2, HIS5, YIL108W, LYS12, AVT7, AIM19, AIR1, THS1, RPN2, SER33, SPO22, MAM33, YIL067C, YIL054W,
DFG10, NEO1, SYG1, MET30, CBR1, APQ12, TED1, SSM4, YKE4, HIS6, RPL2B, MNT3, YIA6, EPS1, INP51, SEC11, DAL2, DCG1, LYS1, NRE1, GTT1, YPS6, OPT1, NUC1, ECM25,
ACO2, UBP12, ELO1, CDC6, YJL193W, SOP4, RPS22A, SWE1, ATG36, MNN11, RBH1, RPL17B, CPS1, PIR5, FAR1, TIM17, TIF2, LCB3, URA2, TRK1, RPE1, YJL118W, PHS1, RNR2, RRN7,
CCT3, CCT8, SYS1, OST1, AVT1, SAG1, POL31, GPI14, ILV3, TES1, MDE1, RBH2, CPR7, GEF1, NUP85, POL32, VPS55, KCH1, CDC8, OPI3, MIR1, AIM24, URA8, ADO1, CPA2,
ATP2, YJR124C, MNS1, MET5, HOM6, HIR3, PMT4, RPS4A, YJR146W, HMS2, BAT2, YJR149W, SOR1, SRY1, OXP1, SAC1, TRP3, UBA1, EMC3, TOR2, MST1, SPE1, FAS1, PRS1, LST4,
MCD4, PIR1, APE2, SRP102, AVT3, SDH3, OCT1, PMU1, OAC1, RAD27, ABF1, AAT1, SEG2, HSL1, YPF1, BUD2, CYT2, HOT13, TEF4, PSG1, YKL070W, NUP100, MNR2, MSN4, NUP120,
DCW1, RGT1, TUL1, YKL033W-A, TTI1, TFA1, GPX1, SWD2, RPL14A, BYE1, AUR1, VPS1, YKR015C, YKR018C, SHB17, PLN1, TRK2, HFL1, TIF1, PAM17, CCP1, GPT2, MSA2, TRZ1, MTD1,
NUP133, MRPL20, PTR2, AYT1, FRE6, YBT1, SDH2, GRC3, GPI13, SPA2, BPT1, SPO75, DNM1, YLR001C, THI73, POM34, YEH2, IZH3, AAT2, YLR030W, SMF3, YLR046C, FRE8, MLO50, EMA19,
MNL2, SHM2, PET309, MEF1, FMP25, EMP70, RAX2, GAA1, ALT1, XDJ1, CHA4, CDC45, AVL9, CFT2, NHA1, SLS1, YLR152C, YLR162W, MAS1, SAM1, TOS4, EMG1, PWP1, MSS51, TUB4,
FRE1, CCC1, BNA5, THI7, CSC1, ERF2, YEF3, CQD2, HAP1, GSY2, HSP60, PIG1, CTS1, GUF1, EXG1, HRI1, YLR302C, MET17, ACO1, STT4, SPH1, MMS22, SPO77, FKS1, NIT3,
ILV5, ADE13, DCR2, ELO3, VID22, CTF3, IKI3, STE23, CST9, AFG2, SFP1, DUS4, UTP21, URA4, SEN1, IMD3, VMA6, HMG2, GAB1, YRF1-4, YRF1-5, RSC9, PHO84, ATR1, URA5,
MDM1, CAC2, CUE4, ARG81, VPS9, YML083C, DUS1, SMA2, OGG1, NTE1, IMD4, SUR7, GAL80, RSE1, PRP39, CAT2, YMD8, AMD1, NDC1, USA1, YOX1, APT1, OST6, YML018C, PPZ1,
UBX2, SPT5, PLB2, PLB1, ANY1, CLU1, SEC59, SOK2, ARP9, IMP2, NUP116, CSM3, STV1, BUB2, AAC1, ARG7, PDS5, CTF18, VBA1, AIP1, CTF13, SNO1, YMR114C, ASC1, SHH3,
ASI1, ADE17, STO1, POM152, DPI35, REC114, SWP1, YMR155W, HOT1, ECM5, MMT1, RGM1, GCV2, SPG5, CLN1, TOM40, PFK2, EFR3, GAS3, FMP42, BCH1, YHM2, ZRC1, PET111, RCE1,
BUL1, CAT8, AEP2, ABZ2, HER2, LCB1, PRC1, ADE4, FKS3, GAS1, PSE1, NIP1, ELP6, YMR317W, ADH6, YRF1-6, PEX6, EGT2, PFA3, LEM3, VNX1, ABH1, PHA2, RFA2, SKP2,
MCK1, BXI1, RPL18B, TOS6, RIM21, MID1, PCL1, CAF40, SEC21, WSC2, MET2, BOR1, TOF1, YIF1, POL2, ORC5, FOL1, CRS1, SLA2, ZWF1, NAR1, KEX2, YTP1, BNI4, POP1,
ADE12, ALG9, SSB2, WHI3, YNL190W, NPR1, TDA7, SKO1, YGP1, MEP2, SRV2, FPR1, YNL134C, YNL115C, LEU4, POL1, AVT4, YNL095C, MKT1, EOS1, MSK1, LAT1, RPL9B, SUN4, AQR1,
POR1, COX5A, SFB2, ALG11, YNL046W, IDH1, KTR5, SAM50, EFM6, FAP1, PUB1, NRM1, ACC1, TIM23, ATP23, YNR021W, ALG12, ABZ1, MRPS12, DBP6, COQ2, LYS9, BRE5, POP2, BIO3,
YNR061C, YNR065C, DSE4, YNR071C, ENB1, HPF1, FRE7, SPT20, PEX11, CTR9, ARG8, RTC1, BSC6, ALR1, SMF1, RPL18A, MCH4, SHR5, YOL107W, ITR2, HMI1, RFC4, YPQ1, SPO21, MSH2,
IRA2, MDM20, YOL075C, RIB2, MET22, APM4, PRS5, MAM3, ARG1, YOL057W, THI20, MDM38, TAT2, ESC8, PLB3, CSI2, PFA4, IZH2, PHO80, ALG6, YOR012W, ERP4, DFG16, AKR2, TOM6,
ALG8, SGO1, CDC21, ATX2, LPX1, OST3, TCB1, YVC1, ECM3, RPS7A, NUP1, KTR1, LEU9, INP53, CEX1, RPO31, ADE2, ORT1, EFT1, LSC1, ELG1, MDM32, SMP3, RPB2, GLN4,
ALE1, LAS17, SER1, TUF1, SPR1, HIS3, DED1, ODC2, HER1, MCP1, WTM2, MKK1, KIN4, MET7, SSP2, ENV9, TRE2, GCD1, PNT1, VPH1, TPO4, YPK9, TIM18, GNT1, PMT3,
LDB19, MYO2, MRS2, ALA1, KRE5, RPA190, YOR342C, CIN1, MSC6, GDS1, VTS1, PIP2, NUD1, ATF1, AMF1, FRE5, FDH1, FEX1, YRF1-7, SAM4, PBI1, MDL2, YPL264C, FUM1, CLN2,
HFI1, YAH1, HUT1, VMA11, FAS2, USV1, FMP40, RPL1A, THI6, RKM1, TYW1, PGC1, YIG1, GUP2, MF(ALPHA)1, MRN1, PPQ1, COX10, OYE3, CDC60, PEP4, RAD53, KES1, RPL33A, GIP3,
ISU1, ODC1, TBF1, KAP120, MEI5, DBP1, BEM3, MSD1, FMP30, MSY1, SSU1, GLR1, YDC1, RPS9A, UBP16, HTC1, MNN9, CAM1, ISM1, PMA2, SVL3, TRM44, SMA1, SWI1, HST2,
RRP12, NCR1, YPR003C, AIM45, RPA135, MCM4, AGC1, SDD4, YME1, HTS1, ATG11, NHP6A, YPR053C, SMK1, YMC1, TKL1, YPR089W, NVJ2, COG4, GLD1, PIS1, ALE2, RGC1, MRI1, THI22,
AXL1, CTR1, ANT1, CTF4, MEP3, ASN1, YPR147C, NCE102, TPO3, KRE6, BET2, GDB1, ATG13, OPT2, GDH3, BDH1, CNE1, GEM1, GCV3, ERV46, FUN12, DRS2, PMT2, FUN26, CCR4,
PSK1, SPO7, ERP2, ERP1, SWD1, RFA1, SEN34, ADE1, SRO77, SEA4, RTG3, SFT2, ATP1, BNA4, AVT5, BOI1, PET112, ILS1, UBP13, SEF1, PTC3, MOH1, EDE1, COR1, PET9,
NCL1, PIM1, RFT1, POP8, PEP1, SCT1, ALK2, HTA2, HTB2, COQ1, YBR013C, GAL10, CHS3, YPK3, CSG2, SCO1, FAT1, CST26, QDR3, TCM62, YRO2, AKL1, BAP2, TAT1, RDH54,
PFF1, ECM33, IST2, POL30, TOK1, SRS2, GWT1, ARG3, ARP4, PRY1, PRY3, NET1, SMC3, PSF2, COA3, LAS21, NUP82, BNA3, YHC3, BIT61, SDH9, NUP192, YAL067W-A, YBR219C, YBR221W-A,
YCR024C-B, RDN25-2, CSH1, LYS20, YER160C, MIN10, YGR035W-A, RDN5-6, YHR050W-A, YHR175W-A, YLR156C-A, LYS21, YLR154C-H, YLR154C-G, RRT15, YLR285C-A, ERI1, KSH1, YOR142W-B, AAP1, SNR47, SNR56, SNR6, SNR64, SNR65,
SNR68, SNR70, YBR012W-B, YNL054W-B, YNCE0028C, RDT1, RDN5-2, RDN5-3

RNA-seq analysis - TF Over-expression vs WT (indirect evidence; Cromie 2017, PMID 28673928). Strain F45. Condition: 4 days of growth on YPD (with 2% glucose plus G418 to maintain plasmid selection) plates at 30 °C. Transcription factor gene overexpression. Genes positively regulated (1283):
SEO1, YBR096W, ALG1, LYS2, TKL2, GRS1, PTC4, AGP2, IRA1, ADH5, RTC2, ICS2, IFA38, TOS1, EXO5, PEX32, SWD3, ECM31, FZO1, GDT1, PGI1, YBR197C, KTR4, KTR3, FTH1,
DUR12, PYC2, YBR220C, PDB1, PCS60, ROT2, ARC40, VHC1, THI2, ALG7, HIS7, ARO4, SPO23, DUT1, SHM1, CHK1, RIF1, PPS1, SSH1, APE3, YBR287W, APM3, CTP1, VBA2, SUL1,
PCA1, GEX1, MRC1, EMC1, YCL042W, GLK1, ATG22, HIS4, FRM2, KCC4, LEU2, NFS1, ILV6, STP22, LDB16, SAT4, ADP1, CWH43, PET18, MAK31, HSP30, YCR023C, PMP1, FEN2, RPS14A,
ELO2, PHO87, PER1, RRT12, ARE1, THR4, YIH1, HCM1, SED4, ATG15, CPR4, ERS1, PTC6, SRB8, TUP1, RDS1, AIM6, PHO13, BRE4, SSB1, WHI4, FMP45, CDC13, GDH2, YDL211C,
UGA4, HEM3, ACK1, YDL199C, GGC1, SNF3, UFD2, RBS1, PPH22, VMA1, RPL41A, PCL9, DLD1, GLT1, SFA1, CDC9, CMR1, COP1, CDC48, SNA4, UBP1, CYK3, QRI1, POL3, PMT1,
PMT5, UBX3, AHK1, IDP1, USO1, PSA1, MCH1, SIR2, NAT1, SLM3, ERP3, TSC13, MCD1, RMD1, SNQ2, GCV1, PST2, MRH1, EHD3, ENA5, ENA2, ENA1, BAP3, HEM12, LCB2,
PDC2, TVP23, VTC5, ILT1, RLI1, TMS1, TMN2, TRS85, FOB1, VBA4, SWF1, ARO1, YCF1, PEX7, SAN1, MKC7, KGD2, NUM1, HOM2, RSM24, SDH4, SLY1, COQ4, MSC2, TCP1,
ADR1, GTB1, ADK1, PCF11, COX20, HEM1, LYS4, FMN1, MRPL7, SEC26, AMD2, VHS1, YDR249C, YDR262W, DIN7, AKR1, HEL2, PHM6, DPP1, SSD1, ATP5, RSC3, PFU1, PMT7, GIC2,
SUM1, HIM1, ASP1, MRPL35, YSP2, GPI8, YDR341C, PAL1, YPS7, ATP22, YPQ2, TRP4, BCS1, ARH1, ARO10, EFT2, CIN10, UBA2, HPT1, URH1, DIT1, RPB7, PDR15, ADE8, SIZ1,
STE14, DFM1, ERD1, YDR415C, GPI17, THI74, DOT1, YHP1, PPN1, GUK1, NHX1, TOM1, PFA5, UGO1, RIB3, ITR1, PLM2, GRH1, SPS1, SNA2, HLR1, CAB1, STL1, PAD1, YDR541C,
YRF1-1, SIT1, AVT2, CAN1, NPR2, POL5, MAK10, AFG1, GTA1, UTR2, UTR4, ANP1, UTR5, MCM3, SPF1, BUD16, VMA3, YEL025C, RIP1, GEA2, URA3, NPP2, VAC8, GLC3, YEA4,
MNN1, FMP52, YND1, AFG3, SPC25, ISC1, CHO1, HIS1, FCY21, CEM1, ARG56, RNR1, ALD5, SER3, ILV1, AIM10, DOT6, TRP2, GLE2, KAP123, SWI4, TMN3, SHO1, AVT6, DSE1,
RSP5, PMD1, COG3, GRX4, PDA1, SEC53, OTU1, FET5, YFL040W, ACT1, TUB2, AGX1, CAK1, STE2, BST1, CDC4, SAD1, IOC3, YFR018C, CSS2, ROG3, LSB3, HIS2, CDC14, RPL2A,
PHO4, IRC5, SAP155, KEG1, MRX20, BNA6, RET2, YPS5, YGL258W-A, FZF1, HFM1, GUS1, KAP114, CSE1, MTO1, YGL235W, ADE57, SAP4, VRG4, SDT1, CLG1, SKI8, SPT16, ARO8, EMP24,
DSD1, GCN1, YGL193C, IME4, COX4, TPN1, STR3, TOS3, XRN1, SUA5, PMR1, CDC43, ARO2, RPL9A, MRF1, GPI10, YGL140C, FLC3, SEC27, RPL1B, RPS2, YGL114W, SRM1, PAN2, NUP145,
GUP1, HNM1, MNP1, PYC1, GEP7, HEM2, OCH1, SCW11, CWH41, TRP5, STT3, KAP122, ERG4, LEU1, PMA1, PEX31, MSB2, MTL1, GSC2, RPL26B, ORM1, NQM1, ADE6, VHT1, NNF2,
UTP22, VAS1, TPC1, PCP1, VOA1, CLB6, MEP1, ASN2, FHN1, PHB1, CAF130, THI4, CHO2, PBP1, TIM13, UBR1, TYS1, CRH1, PMT6, ELP2, YGR201C, ADE3, SER2, RPS0A, GPI1,
CCH1, TOS2, DIE2, NAS6, PHO81, SPG1, PFK1, COQ6, MTM1, TNA1, APL6, SAY1, CAB4, ZUO1, MAL13, MAL11, YRF1-3, ARN1, MUP3, ECM29, OCA5, SPO11, YHL017W, LAG1, TDA3,
SPO13, ARG4, DED81, YHR020W, MAS2, YHI9, YHR033W, INM1, SMF2, GIC1, SSZ1, DYS1, ERG7, OSH3, QNS1, YHR078W, STE12, NAM8, MSR1, HXT5, GEP4, GGA2, CTM1, YHR112C, APE4,
COX23, SET1, MSH1, CIA2, EPT1, YHR131C, ECM14, NSG1, ARO9, DSE2, DCD1, SKG6, MTC6, SPO16, RTT107, SOL3, SPC97, CTR2, SVP26, GND1, LNP1, MDM31, MNL1, BAT1, IMD2,
VTH1, CSS1, SUC2, SLN1, ATG32, AXL2, TMA108, FLX1, FKH1, MET18, KGD1, QDR2, HIS5, YIL108W, LYS12, AVT7, AIM19, AIR1, THS1, RPN2, SER33, SPO22, MAM33, YIL067C, YIL054W,
DFG10, NEO1, SYG1, MET30, CBR1, APQ12, TED1, SSM4, YKE4, HIS6, RPL2B, MNT3, YIA6, EPS1, INP51, SEC11, DAL2, DCG1, LYS1, NRE1, GTT1, YPS6, OPT1, NUC1, ECM25,
ACO2, UBP12, ELO1, CDC6, YJL193W, SOP4, RPS22A, SWE1, ATG36, MNN11, RBH1, RPL17B, CPS1, PIR5, FAR1, TIM17, TIF2, LCB3, URA2, TRK1, RPE1, YJL118W, PHS1, RNR2, RRN7,
CCT3, CCT8, SYS1, OST1, AVT1, SAG1, POL31, GPI14, ILV3, TES1, MDE1, RBH2, CPR7, GEF1, NUP85, POL32, VPS55, KCH1, CDC8, OPI3, MIR1, AIM24, URA8, ADO1, CPA2,
ATP2, YJR124C, MNS1, MET5, HOM6, HIR3, PMT4, RPS4A, YJR146W, HMS2, BAT2, YJR149W, SOR1, SRY1, OXP1, SAC1, TRP3, UBA1, EMC3, TOR2, MST1, SPE1, FAS1, PRS1, LST4,
MCD4, PIR1, APE2, SRP102, AVT3, SDH3, OCT1, PMU1, OAC1, RAD27, ABF1, AAT1, SEG2, HSL1, YPF1, BUD2, CYT2, HOT13, TEF4, PSG1, YKL070W, NUP100, MNR2, MSN4, NUP120,
DCW1, RGT1, TUL1, YKL033W-A, TTI1, TFA1, GPX1, SWD2, RPL14A, BYE1, AUR1, VPS1, YKR015C, YKR018C, SHB17, PLN1, TRK2, HFL1, TIF1, PAM17, CCP1, GPT2, MSA2, TRZ1, MTD1,
NUP133, MRPL20, PTR2, AYT1, FRE6, YBT1, SDH2, GRC3, GPI13, SPA2, BPT1, SPO75, DNM1, YLR001C, THI73, POM34, YEH2, IZH3, AAT2, YLR030W, SMF3, YLR046C, FRE8, MLO50, EMA19,
MNL2, SHM2, PET309, MEF1, FMP25, EMP70, RAX2, GAA1, ALT1, XDJ1, CHA4, CDC45, AVL9, CFT2, NHA1, SLS1, YLR152C, YLR162W, MAS1, SAM1, TOS4, EMG1, PWP1, MSS51, TUB4,
FRE1, CCC1, BNA5, THI7, CSC1, ERF2, YEF3, CQD2, HAP1, GSY2, HSP60, PIG1, CTS1, GUF1, EXG1, HRI1, YLR302C, MET17, ACO1, STT4, SPH1, MMS22, SPO77, FKS1, NIT3,
ILV5, ADE13, DCR2, ELO3, VID22, CTF3, IKI3, STE23, CST9, AFG2, SFP1, DUS4, UTP21, URA4, SEN1, IMD3, VMA6, HMG2, GAB1, YRF1-4, YRF1-5, RSC9, PHO84, ATR1, URA5,
MDM1, CAC2, CUE4, ARG81, VPS9, YML083C, DUS1, SMA2, OGG1, NTE1, IMD4, SUR7, GAL80, RSE1, PRP39, CAT2, YMD8, AMD1, NDC1, USA1, YOX1, APT1, OST6, YML018C, PPZ1,
UBX2, SPT5, PLB2, PLB1, ANY1, CLU1, SEC59, SOK2, ARP9, IMP2, NUP116, CSM3, STV1, BUB2, AAC1, ARG7, PDS5, CTF18, VBA1, AIP1, CTF13, SNO1, YMR114C, ASC1, SHH3,
ASI1, ADE17, STO1, POM152, DPI35, REC114, SWP1, YMR155W, HOT1, ECM5, MMT1, RGM1, GCV2, SPG5, CLN1, TOM40, PFK2, EFR3, GAS3, FMP42, BCH1, YHM2, ZRC1, PET111, RCE1,
BUL1, CAT8, AEP2, ABZ2, HER2, LCB1, PRC1, ADE4, FKS3, GAS1, PSE1, NIP1, ELP6, YMR317W, ADH6, YRF1-6, PEX6, EGT2, PFA3, LEM3, VNX1, ABH1, PHA2, RFA2, SKP2,
MCK1, BXI1, RPL18B, TOS6, RIM21, MID1, PCL1, CAF40, SEC21, WSC2, MET2, BOR1, TOF1, YIF1, POL2, ORC5, FOL1, CRS1, SLA2, ZWF1, NAR1, KEX2, YTP1, BNI4, POP1,
ADE12, ALG9, SSB2, WHI3, YNL190W, NPR1, TDA7, SKO1, YGP1, MEP2, SRV2, FPR1, YNL134C, YNL115C, LEU4, POL1, AVT4, YNL095C, MKT1, EOS1, MSK1, LAT1, RPL9B, SUN4, AQR1,
POR1, COX5A, SFB2, ALG11, YNL046W, IDH1, KTR5, SAM50, EFM6, FAP1, PUB1, NRM1, ACC1, TIM23, ATP23, YNR021W, ALG12, ABZ1, MRPS12, DBP6, COQ2, LYS9, BRE5, POP2, BIO3,
YNR061C, YNR065C, DSE4, YNR071C, ENB1, HPF1, FRE7, SPT20, PEX11, CTR9, ARG8, RTC1, BSC6, ALR1, SMF1, RPL18A, MCH4, SHR5, YOL107W, ITR2, HMI1, RFC4, YPQ1, SPO21, MSH2,
IRA2, MDM20, YOL075C, RIB2, MET22, APM4, PRS5, MAM3, ARG1, YOL057W, THI20, MDM38, TAT2, ESC8, PLB3, CSI2, PFA4, IZH2, PHO80, ALG6, YOR012W, ERP4, DFG16, AKR2, TOM6,
ALG8, SGO1, CDC21, ATX2, LPX1, OST3, TCB1, YVC1, ECM3, RPS7A, NUP1, KTR1, LEU9, INP53, CEX1, RPO31, ADE2, ORT1, EFT1, LSC1, ELG1, MDM32, SMP3, RPB2, GLN4,
ALE1, LAS17, SER1, TUF1, SPR1, HIS3, DED1, ODC2, HER1, MCP1, WTM2, MKK1, KIN4, MET7, SSP2, ENV9, TRE2, GCD1, PNT1, VPH1, TPO4, YPK9, TIM18, GNT1, PMT3,
LDB19, MYO2, MRS2, ALA1, KRE5, RPA190, YOR342C, CIN1, MSC6, GDS1, VTS1, PIP2, NUD1, ATF1, AMF1, FRE5, FDH1, FEX1, YRF1-7, SAM4, PBI1, MDL2, YPL264C, FUM1, CLN2,
HFI1, YAH1, HUT1, VMA11, FAS2, USV1, FMP40, RPL1A, THI6, RKM1, TYW1, PGC1, YIG1, GUP2, MF(ALPHA)1, MRN1, PPQ1, COX10, OYE3, CDC60, PEP4, RAD53, KES1, RPL33A, GIP3,
ISU1, ODC1, TBF1, KAP120, MEI5, DBP1, BEM3, MSD1, FMP30, MSY1, SSU1, GLR1, YDC1, RPS9A, UBP16, HTC1, MNN9, CAM1, ISM1, PMA2, SVL3, TRM44, SMA1, SWI1, HST2,
RRP12, NCR1, YPR003C, AIM45, RPA135, MCM4, AGC1, SDD4, YME1, HTS1, ATG11, NHP6A, YPR053C, SMK1, YMC1, TKL1, YPR089W, NVJ2, COG4, GLD1, PIS1, ALE2, RGC1, MRI1, THI22,
AXL1, CTR1, ANT1, CTF4, MEP3, ASN1, YPR147C, NCE102, TPO3, KRE6, BET2, GDB1, ATG13, OPT2, GDH3, BDH1, CNE1, GEM1, GCV3, ERV46, FUN12, DRS2, PMT2, FUN26, CCR4,
PSK1, SPO7, ERP2, ERP1, SWD1, RFA1, SEN34, ADE1, SRO77, SEA4, RTG3, SFT2, ATP1, BNA4, AVT5, BOI1, PET112, ILS1, UBP13, SEF1, PTC3, MOH1, EDE1, COR1, PET9,
NCL1, PIM1, RFT1, POP8, PEP1, SCT1, ALK2, HTA2, HTB2, COQ1, YBR013C, GAL10, CHS3, YPK3, CSG2, SCO1, FAT1, CST26, QDR3, TCM62, YRO2, AKL1, BAP2, TAT1, RDH54,
PFF1, ECM33, IST2, POL30, TOK1, SRS2, GWT1, ARG3, ARP4, PRY1, PRY3, NET1, SMC3, PSF2, COA3, LAS21, NUP82, BNA3, YHC3, BIT61, SDH9, NUP192, YAL067W-A, YBR219C, YBR221W-A,
YCR024C-B, RDN25-2, CSH1, LYS20, YER160C, MIN10, YGR035W-A, RDN5-6, YHR050W-A, YHR175W-A, YLR156C-A, LYS21, YLR154C-H, YLR154C-G, RRT15, YLR285C-A, ERI1, KSH1, YOR142W-B, AAP1, SNR47, SNR56, SNR6, SNR64, SNR65,

Systematic name: YDR143C
Product: ubiquitin-protein ligase SAN1
